Bcam (MGI:MGI:1929940)
GO-CAM causal activity model. Organism: Mus musculus.

Annotated activities:
- Bcam has laminin receptor activity [direct assay: PMID 10630290]
- Bcam acts causally upstream of or within cell adhesion [direct assay: PMID 10630290]
Other statements:
- Bcam (located in cell surface (part of epithelial cell)) [direct assay: PMID 11507772]
- Bcam (located in plasma membrane) [direct assay: PMID 10630290]
- Bcam (located in plasma membrane) [sequence similarity: PMID 10630290]